Relations of Homo sapiens SLC26A1 in Comparative Toxicogenomics Database, through Pathway Commons

SLC26A1 is affected by 17beta-estradiol [PMID 31614463]; 4,4'-sulfonyldiphenol [PMID 33476716]; Resveratrol [PMID 23557933]; benzo[a]pyrene [PMID 19770486, 27901495, 32234424]; cisplatin [PMID 27392435]; endosulfan [PMID 28108160]; paracetamol [PMID 29067470, 33387578]; pesticide [PMID 30248838]; propanal [PMID 26079696]; urethane [PMID 28818685]; valproic acid [PMID 29154799]; zidovudine [PMID 24292225].